Reaction: naphthalene-1,4-diol (MNXM6355) [side 1] = naphthalene-1,4-diol (MNXM6355) [side 2]
Mass and charge balanced. Transport between compartments.
Compounds:
- naphthalene-1,4-diol (MNXM6355; chebi:34063), C10H8O2, charge 0, SMILES OC1=CC=C(O)C2=CC=CC=C12

The same reaction in each source database:
- ModelSEED: Naphthalene-1,4-diol [inside] = Naphthalene-1,4-diol [outside]

Names: TR_met351_c_v

Source identifiers: ModelSEED rxn33344
MetaNetX MNXR180300
